MNXR110639: R06914

Reaction: NADH (MNXM10) + H(+) (MNXM1) + 3-methylsalicylic acid (MNXM6828) = 3-methylsalicylaldehyde (MNXM6827) + NAD(+) (MNXM8) + H2O (WATER)
Mass and charge balanced.
EC numbers: 1.2.1.-

The same reaction in each source database:
- KEGG R06914: 3-Methylsalicylaldehyde + NAD+ + H2O <=> 3-Methylsalicylate + NADH + H+
- ModelSEED rxn04723 (R06914): H2O + NAD + 3-Methylsalicylaldehyde = NADH + 2 H+ + 3-Methylsalicylate
